Reaction: 5-Cholestene + NADPH + Oxygen + H+ <=> 5,6alpha-Epoxy-5alpha-cholestane + NADP+ + H2O
KEGG reaction R04790

## Equation
5-Cholestene + NADPH + Oxygen + H+ <=> 5,6alpha-Epoxy-5alpha-cholestane + NADP+ + H2O

## Compounds
  H2O (C00001, H2O)
  NADPH (C00005, C21H30N7O17P3)
  NADP+ (C00006, C21H29N7O17P3)
  Oxygen (C00007, O2)
  H+ (C00080, H)
  5-Cholestene (C05416, C27H46)
  5,6alpha-Epoxy-5alpha-cholestane (C05423, C27H46O)

## Substrate-product pairs
  NADPH / NADP+ (RC00001)
  5-Cholestene / 5,6alpha-Epoxy-5alpha-cholestane (RC00520)

## Enzymes
  (EC 1.14.13.-)
